Text mining of the figure suggests these Homo sapiens genes: CD47, CD24, CD40, IFNR, CCR2, CCR5

Caption: Main therapeutic strategies targeting TAMs. These therapeutic ways are aimed at either activating the anti-tumoral activity, or inhibiting the recruitment, survival and protumoral functions of macrophages. The process of macrophage-mediated antibody-dependent cellular cytotoxicity (ADCC) involves recognition of the therapeutic antibodies by Fc receptors (FcRs) on TAMs. The ‘don’t eat me’ signal including SIRPα-CD47 pathway and CD24-Siglec 10 pathway. The antibodies against SIRPα-CD47 pathway and CD24-Siglec 10 pathway can activate macrophage-mediated antibody-dependent cellular phagocytosis (ADCP). Here, the main therapeutic strategies targeting TAMs are generally summarized including the ‘don’t eat me’ signal pathways, repolarization, reducing and decreasing the recruitment and survival, and immune-checkpoints blockades with antibodies. IFNR, interferon receptor; TAMs, tumor-associated macrophages; VEGFR, vascular epidermal growth factor R.
Paper: Tumor-associated macrophages: potential therapeutic strategies and future prospects in cancer. Chunxiao Li, et al. J Immunother Cancer. 2021;9(1):e001341. PMC8728363, F6
Pathway figure: Tumor-associated macrophages: potential therapeutic strategies and future prospects in cancer
